Caption: Figure 4. EGFR/KRAS pathway.
Paper: Contradictory KRAS mutation test results in a patient with metastatic colon cancer. Nicholas E Lamparella, et al. Cancer Biol Ther. 2013 Aug 1;14(8):699-702. PMC3841208
Pathway figure: Contradictory KRAS mutation test results in a patient with metastatic colon cancer
